Rhodiola rosea: A Therapeutic Candidate on Cardiovascular Diseases
Rhodiola rosea: A Therapeutic Candidate on Cardiovascular Diseases. Yingqing Chen, et al. Oxid Med Cell Longev. 2022;2022:1348795. PMC8898776, F11

The anti-inflammatory effect of salidroside on preventing cardiovascular disease. Salidroside downregulating the expression of IL-6, IL-1, and TNF-α by inhibiting NF-κB signaling pathway, thus protecting against myocardial infarction and heart failure.

Text mining of the figure suggests these Homo sapiens genes: STAG1, TLR4, NFKB1, RELA, RELB, REL, NFKB2, IL6, TNF, IL1B
